Pathway figure: Efficacy and Pharmacological Mechanism of Poria cocos-Based Formulas Combined With Chemotherapy for Ovarian Cancer: A Integrated Systems Pharmacology Study
Paper: Efficacy and Pharmacological Mechanism of Poria cocos-Based Formulas Combined With Chemotherapy for Ovarian Cancer: A Integrated Systems Pharmacology Study. Xinya Peng, et al. Front Pharmacol. 2022;13:788810. PMC8985862, F10
Candidate Homo sapiens genes, from OCR of the figure and alias matching: DAND5, BCL2, PIK3CA, PIK3CB, PIK3CD, PIK3CG, PIK3R3, PIK3R4, PIK3R5, PIK3R6, PIK3R1, PIK3R2, AKT1, AKT2, AKT3

Caption: Schematic diagram of tumulosic acid acting on PI3K/AKT signaling pathway to induce apoptosis of SKOV3 cells. Combining the network pharmacology analysis and our results, we hypothesized that tumulosic acid influences the PI3K/AKT signaling pathway to regulate the expression of BCL2L1 to induce apoptosis in ovarian cancer cells.
